Regulator: NR2F2 (nuclear receptor subfamily 2 group F member 2)
Species: Homo sapiens
Database: CollecTRI2
Regulator class: DNA-binding transcription factor
Content: signed links from curated resources and from text mining of abstracts (ExTRI2); counts in brackets are statements of an increase or a decrease

Activated targets (62):
- ACTA1 (actin alpha 1, skeletal muscle): ExTRI2, DoRothEA_A; PMID 34031962
- AMHR2 (anti-Mullerian hormone receptor type 2): ExTRI2 (6 up, 0 down); PMID 31723721, 35973717, 35666805
- ANGPT1 (angiopoietin 1): ExTRI2, GEREDB; PMID 20133706, 10215630, 23378030
- BDNF (brain derived neurotrophic factor): ExTRI2; PMID 28706241
- C1QTNF9 (C1q and TNF related 9): ExTRI2 (2 up, 0 down); PMID 38020715
- CCND1 (cyclin D1): ExTRI2, GEREDB, NTNU Curated (3 up, 1 down); PMID 10772965, 36011369
- CDH5 (cadherin 5): ExTRI2; PMID 20386594
- CEBPA (CCAAT enhancer binding protein alpha): ExTRI2 (2 up, 0 down); PMID 34882302
- CETP (cholesteryl ester transfer protein): ExTRI2, DoRothEA_A; PMID 8530390
- CRH (corticotropin releasing hormone): ExTRI2; PMID 20195529
- CSH2 (chorionic somatomammotropin hormone 2): ExTRI2; PMID 20195529
- CYP7A1 (cytochrome P450 family 7 subfamily A member 1): ExTRI2, TFactS, NTNU Curated (11 up, 0 down); PMID 9799805, 10627496, 23458092, 12777384, 9092518, 10403849
- DSPP (dentin sialophosphoprotein): ExTRI2 (3 up, 0 down); PMID 25940145
- E2F1 (E2F transcription factor 1): ExTRI2, TRRUST; PMID 22734039
- EREG (epiregulin): ExTRI2; PMID 10949085
- FABP2 (fatty acid binding protein 2): ExTRI2; PMID 8505324
- GSTM1 (glutathione S-transferase mu 1): ExTRI2; PMID 34586745
- HAND2 (heart and neural crest derivatives expressed 2): ExTRI2 (2 up, 0 down); PMID 37664846
- HBE1 (hemoglobin subunit epsilon 1): ExTRI2; PMID 7545172
- HBG1 (hemoglobin subunit gamma 1): ExTRI2, GEREDB (5 up, 4 down); PMID 19401563, 32107331, 8629109, 7539789, 33522785, 7545172, 2476717
- HNF1A (HNF1 homeobox A): NTNU Curated (2 up, 0 down); PMID 10331424, 8622679, 9111350
- HNF1B (HNF1 homeobox B): ExTRI2 (4 up, 0 down); PMID 8622679
- INSL3 (insulin like 3): ExTRI2 (2 up, 0 down); PMID 35666805, 26874000, 36499388
- IRX4 (iroquois homeobox 4): ExTRI2, Pavlidis2021; PMID 23725765
- LAMP2 (lysosome associated membrane protein 2): ExTRI2; PMID 31771882
- LGALS1 (galectin 1): ExTRI2; PMID 20195529
- LIPC (lipase C, hepatic type): ExTRI2, GEREDB; PMID 16603721
- LPL (lipoprotein lipase): ExTRI2; PMID 10098492
- LRP1 (LDL receptor related protein 1): ExTRI2 (2 up, 0 down); PMID 36682522
- MADCAM1 (mucosal vascular addressin cell adhesion molecule 1): ExTRI2; PMID 36460642
- MBP (myelin basic protein): ExTRI2; PMID 25974668
- MND1 (meiotic nuclear divisions 1): ExTRI2; PMID 33244044
- MYL2 (myosin light chain 2): ExTRI2, Pavlidis2021; PMID 23725765
- NDRG1 (N-myc downstream regulated 1): ExTRI2; PMID 25974668
- NPPA (natriuretic peptide A): ExTRI2, NTNU Curated (2 up, 0 down); PMID 11382775
- NR2F1 (nuclear receptor subfamily 2 group F member 1): ExTRI2; PMID 18798693
- NR3C1 (nuclear receptor subfamily 3 group C member 1): SIGNOR (2 up, 0 down); PMID 14739255
- NRP2 (neuropilin 2): ExTRI2, GEREDB, NTNU Curated, Pavlidis2021 (4 up, 0 down); PMID 20364082, 22492355, 26305926
- NTS (neurotensin): ExTRI2, TRRUST; PMID 21030593
- OCA2 (OCA2 melanosomal transmembrane protein): ExTRI2; PMID 18765665
- PCK2 (phosphoenolpyruvate carboxykinase 2, mitochondrial): GEREDB; PMID 14739255, 11399762
- PEA15 (proliferation and apoptosis adaptor protein 15): ExTRI2, NTNU Curated (3 up, 0 down); PMID 18765665
- PGF (placental growth factor): ExTRI2; PMID 34270446
- PROX1 (prospero homeobox 1): ExTRI2 (4 up, 1 down); PMID 20360386, 21641336, 19210544, 22012621
- PSG1 (pregnancy specific beta-1-glycoprotein 1): ExTRI2; PMID 20195529
- PTEN (phosphatase and tensin homolog): ExTRI2; PMID 32014919
- RARB (retinoic acid receptor beta): ExTRI2; PMID 20164929, 22693611
- SELE (selectin E): ExTRI2; PMID 19862665
- SLC2A4 (solute carrier family 2 member 4): ExTRI2 (4 up, 0 down); PMID 21119012
- SNAI1 (snail family transcriptional repressor 1): ExTRI2 (2 up, 0 down); PMID 33166992, 25032732, 25490526
- SOX6 (SRY-box transcription factor 6): ExTRI2; PMID 28694260
- SPX (spexin hormone): ExTRI2; PMID 36087747
- ST6GAL1 (ST6 beta-galactoside alpha-2,6-sialyltransferase 1): ExTRI2; PMID 36460642
- STAR (steroidogenic acute regulatory protein): ExTRI2 (6 up, 0 down); PMID 24899578, 31978970, 22615892, 35666805
- TBX5 (T-box transcription factor 5): ExTRI2, Pavlidis2021; PMID 23725765
- TEK (TEK receptor tyrosine kinase): ExTRI2; PMID 37317851
- TFAP2A (transcription factor AP-2 alpha): ExTRI2, TRRUST, GEREDB, NTNU Curated (6 up, 0 down); PMID 20195529
- TIE1 (tyrosine kinase with immunoglobulin like and EGF like domains 1): ExTRI2; PMID 37317851
- TP53 (tumor protein p53): ExTRI2 (2 up, 1 down); PMID 32014919, 36011369, 14990790
- VCAM1 (vascular cell adhesion molecule 1): ExTRI2; PMID 30951142
- VEGFC (vascular endothelial growth factor C): ExTRI2 (3 up, 0 down); PMID 19154418, 34270446, 24122412
- YAP1 (Yes1 associated transcriptional regulator): ExTRI2; PMID 33664454

Repressed targets (72):
- AKT1 (AKT serine/threonine kinase 1): ExTRI2; PMID 37039367
- ANG (angiogenin): ExTRI2 (0 up, 3 down); PMID 29982401
- APOA1 (apolipoprotein A1): ExTRI2, TFactS, DoRothEA_A (0 up, 5 down); PMID 9580705, 1899293, 10866832, 8464705, 7896852
- APOA2 (apolipoprotein A2): DoRothEA_A
- APOA4 (apolipoprotein A4): ExTRI2; PMID 7984419
- APOC3 (apolipoprotein C3): ExTRI2, DoRothEA_A (0 up, 2 down); PMID 24234421, 1312668, 1899293, 8027069
- ASCL1 (achaete-scute family bHLH transcription factor 1): ExTRI2; PMID 25922524
- BGLAP (bone gamma-carboxyglutamate protein): NTNU Curated, DoRothEA_A; PMID 22493443
- BRCA1 (BRCA1 DNA repair associated): ExTRI2 (0 up, 3 down); PMID 27193872
- CDH1 (cadherin 1): ExTRI2; PMID 25032732
- CDH11 (cadherin 11): ExTRI2 (1 up, 1 down); PMID 25687954
- CDH6 (cadherin 6): ExTRI2 (0 up, 2 down); PMID 25687954
- CDK4 (cyclin dependent kinase 4): ExTRI2 (1 up, 1 down); PMID 36011369
- CDKN1A (cyclin dependent kinase inhibitor 1A): ExTRI2, GEREDB, NTNU Curated (2 up, 2 down); PMID 10772965, 8836172, 9826778
- CENPF (centromere protein F): ExTRI2; PMID 27108958
- CTNNB1 (catenin beta 1): ExTRI2, NTNU Curated (1 up, 1 down); PMID 22292058, 25032732
- CXCL8 (C-X-C motif chemokine ligand 8): ExTRI2; PMID 36011369
- CYP19A1 (cytochrome P450 family 19 subfamily A member 1): ExTRI2; PMID 15299092
- CYP3A4 (cytochrome P450 family 3 subfamily A member 4): ExTRI2 (3 up, 2 down); PMID 15499176, 20171174
- DIO2 (iodothyronine deiodinase 2): ExTRI2; PMID 7209680
- DKK1 (dickkopf Wnt signaling pathway inhibitor 1): ExTRI2; PMID 37039367
- DLL4 (delta like canonical Notch ligand 4): ExTRI2; PMID 23744056
- EFNB2 (ephrin B2): ExTRI2, NTNU Curated (0 up, 4 down); PMID 22734039, 23744056
- ESR1 (estrogen receptor 1): ExTRI2; PMID 20382891
- EZH2 (enhancer of zeste 2 polycomb repressive complex 2 subunit): ExTRI2; PMID 29026152
- FGF1 (fibroblast growth factor 1): ExTRI2; PMID 37664846
- FGF18 (fibroblast growth factor 18): ExTRI2; PMID 37664846
- FLT1 (fms related receptor tyrosine kinase 1): ExTRI2, GEREDB (0 up, 2 down); PMID 20978203
- FOXM1 (forkhead box M1): ExTRI2; PMID 27108958
- GSTA5 (glutathione S-transferase alpha 5): ExTRI2; PMID 34225363
- HBB (hemoglobin subunit beta): NTNU Curated (0 up, 2 down); PMID 16943425, 17970752
- HEY1 (hes related family bHLH transcription factor with YRPW motif 1): ExTRI2, TRRUST (0 up, 2 down); PMID 23345397, 26719988
- HEY2 (hes related family bHLH transcription factor with YRPW motif 2): ExTRI2, TRRUST, NTNU Curated, Pavlidis2021 (0 up, 5 down); PMID 23345397, 23744056, 23725765, 22734039, 32065070
- HNF4A (hepatocyte nuclear factor 4 alpha): ExTRI2, TFactS, DoRothEA_A (3 up, 3 down); PMID 18474611, 1312668
- IL6 (interleukin 6): ExTRI2; PMID 36011369
- INHA (inhibin subunit alpha): ExTRI2; PMID 34225363, 35666805
- JAG1 (jagged canonical Notch ligand 1): ExTRI2; PMID 21069739
- KDR (kinase insert domain receptor): ExTRI2, NTNU Curated; PMID 20978203, 20351309
- MIR27B (microRNA 27b): ExTRI2; PMID 27844448
- MIR302A (microRNA 302a): ExTRI2; PMID 24423359
- MTTP (microsomal triglyceride transfer protein): ExTRI2, GEREDB (0 up, 4 down); PMID 12777384
- MYOD1 (myogenic differentiation 1): ExTRI2, GEREDB, DoRothEA_A (0 up, 3 down); PMID 7753622, 7209680, 9826778, 6552485
- MYOG (myogenin): ExTRI2, DoRothEA_A; PMID 7753622
- NOS3 (nitric oxide synthase 3): ExTRI2; PMID 19862665
- NOTCH1 (notch receptor 1): ExTRI2; PMID 21069739
- NOTCH3 (notch receptor 3): ExTRI2; PMID 31978970
- NR5A1 (nuclear receptor subfamily 5 group A member 1): ExTRI2; PMID 10946877
- NRP1 (neuropilin 1): ExTRI2, GEREDB, NTNU Curated, Pavlidis2021 (3 up, 3 down); PMID 18815287, 22492355, 22734039, 20351309, 28706241, 15875024
- OPN1SW (opsin 1, short wave sensitive): ExTRI2, GEREDB (0 up, 2 down); PMID 19812316
- OXT (oxytocin/neurophysin I prepropeptide): ExTRI2, TFactS, GEREDB, DoRothEA_A (0 up, 4 down); PMID 20100814, 9343308
- PAX7 (paired box 7): ExTRI2; PMID 7209680
- PCK1 (phosphoenolpyruvate carboxykinase 1): ExTRI2, TFactS; PMID 16713227
- PGR (progesterone receptor): ExTRI2, GEREDB; PMID 17047084
- PKLR (pyruvate kinase L/R): TFactS, GEREDB; PMID 10497199
- POU5F1 (POU class 5 homeobox 1): ExTRI2, TRRUST, TFactS, GEREDB, NTNU Curated, DoRothEA_A (0 up, 13 down); PMID 23136034, 7823919, 8152920, 8289793, 29026152, 21151097
- PPARA (peroxisome proliferator activated receptor alpha): HTRI, TRRUST, GEREDB, DoRothEA_A; PMID 11981036
- PPARG (peroxisome proliferator activated receptor gamma): ExTRI2, GEREDB (0 up, 2 down); PMID 11399762, 19307559
- PPARGC1A (PPARG coactivator 1 alpha): ExTRI2 (1 up, 2 down); PMID 34031962, 36081650, 26356605
- PTGS2 (prostaglandin-endoperoxide synthase 2): ExTRI2, NTNU Curated (0 up, 4 down); PMID 24423359
- PTK2 (protein tyrosine kinase 2): ExTRI2; PMID 28600496
- REN (renin): ExTRI2, NTNU Curated (0 up, 4 down); PMID 17455195, 22278040, 22645148
- RUNX2 (RUNX family transcription factor 2): ExTRI2; PMID 36813762
- SMAD7 (SMAD family member 7): ExTRI2 (0 up, 2 down); PMID 28192117
- SOX9 (SRY-box transcription factor 9): ExTRI2; PMID 28959031
- TERT (telomerase reverse transcriptase): NTNU Curated (0 up, 5 down); PMID 15331176, 15506639
- TFF1 (trefoil factor 1): ExTRI2; PMID 17047084
- TJP1 (tight junction protein 1): ExTRI2; PMID 25032732
- TNF (tumor necrosis factor): ExTRI2 (0 up, 2 down); PMID 31801919
- VEGFA (vascular endothelial growth factor A): ExTRI2, NTNU Curated (1 up, 2 down); PMID 20978203, 23744056, 27314877, 31158411, 23378030
- VIL1 (villin 1): ExTRI2; PMID 25800782
- WNT10B (Wnt family member 10B): ExTRI2, GEREDB, NTNU Curated (0 up, 2 down); PMID 19117548
- ZNF423 (zinc finger protein 423): ExTRI2 (0 up, 2 down); PMID 38128789

Targets with no sign in the literature, given a positive sign by the database's default rules (42):
- ACADM (acyl-CoA dehydrogenase medium chain): TFactS
- ANGPT2 (angiopoietin 2): ExTRI2; PMID 23378030
- APOB (apolipoprotein B): ExTRI2, TFactS, DoRothEA_A; PMID 9580705, 1899293
- APOC2 (apolipoprotein C2): DoRothEA_A
- BMP2 (bone morphogenetic protein 2): ExTRI2; PMID 17590085
- CCL2 (C-C motif chemokine ligand 2): ExTRI2; PMID 26208914
- CCNE1 (cyclin E1): ExTRI2, NTNU Curated; PMID 19210544
- CDK2 (cyclin dependent kinase 2): ExTRI2; PMID 10772965
- CHGB (chromogranin B): ExTRI2; PMID 26208914
- CYP11A1 (cytochrome P450 family 11 subfamily A member 1): ExTRI2; PMID 22615892
- CYP17A1 (cytochrome P450 family 17 subfamily A member 1): ExTRI2; PMID 22615892, 11749720, 35666805
- CYP2C18 (cytochrome P450 family 2 subfamily C member 18): ExTRI2; PMID 7744763
- CYP4A11 (cytochrome P450 family 4 subfamily A member 11): ExTRI2; PMID 8027069
- DR1 (down-regulator of transcription 1): ExTRI2; PMID 12777384
- EGR1 (early growth response 1): ExTRI2; PMID 37664846
- F9 (coagulation factor IX): DoRothEA_A
- FBXO21 (F-box protein 21): ExTRI2; PMID 33531987
- FOXC1 (forkhead box C1): ExTRI2; PMID 22734039
- GCK (glucokinase): ExTRI2; PMID 24973045
- GSTA3 (glutathione S-transferase alpha 3): ExTRI2; PMID 35666805
- HPX (hemopexin): TFactS
- HSD3B1 (hydroxy-delta-5-steroid dehydrogenase, 3 beta- and steroid delta-isomerase 1): ExTRI2; PMID 22615892, 35666805
- IGF1 (insulin like growth factor 1): ExTRI2, GEREDB; PMID 19041640
- INS (insulin): ExTRI2; PMID 1899293
- LCN2 (lipocalin 2): ExTRI2; PMID 26208914
- LTF (lactotransferrin): TFactS
- MYH6 (myosin heavy chain 6): DoRothEA_A
- MYL4 (myosin light chain 4): NTNU Curated; PMID 23725765
- MYL7 (myosin light chain 7): ExTRI2; PMID 23725765
- NEK2 (NIMA related kinase 2): ExTRI2; PMID 23690307
- NPC1 (NPC intracellular cholesterol transporter 1): ExTRI2; PMID 31978970
- PENK (proenkephalin): DoRothEA_A
- PRL (prolactin): ExTRI2; PMID 16721029
- PTGDR (prostaglandin D2 receptor): ExTRI2; PMID 36269529
- RAI14 (retinoic acid induced 14): ExTRI2; PMID 23690307
- RBP2 (retinol binding protein 2): TFactS
- SERPINF1 (serpin family F member 1): ExTRI2; PMID 36267740, 36980858
- SH3GLB2 (SH3 domain containing GRB2 like, endophilin B2): ExTRI2; PMID 22693611
- SPTBN2 (spectrin beta, non-erythrocytic 2): ExTRI2; PMID 11461920
- TF (transferrin): DoRothEA_A
- VEGFD (vascular endothelial growth factor D): ExTRI2; PMID 18199540
- ZBTB16 (zinc finger and BTB domain containing 16): ExTRI2; PMID 37664846
